GSC: pathway-derived functional interactions
Reactome functional interaction network. Organism: Homo sapiens.

GSC is acted on by [expression control, same complex, shared input] SPI1.
GSC is acted on by [expression control] BATF, BCL11A, CEBPB, CTCF, E2F6, EBF1, EGR1, EP300, IRF4, MEF2A, MEF2C, NFKB1, PAX5, PBX3, POU2F2, RAD21, RXRA, SP1, SRF, STAT3, SUZ12, TCF12, TFAP2C, USF1, USF2, YY1, ZEB1, ZNF143.
GSC is functionally linked, without direction, to [shared input] E2F1, E2F2, E2F3, RB1, TFDP1.